Rgl2: innate immunity interactions
Curated in InnateDB. Organism: Mus musculus.

Complex of 291 interactors (physical association; G3bp1 rna, Mug1 rna, Sepsecs rna, Kif24 rna, Rtn3 rna, Tmem210 rna, Bpifb5 rna, Bcas1 rna, Mamld1 rna, 4933411K16Rik rna, Mfge8 rna, Tead3 rna, Cope rna, P4htm rna, Dnttip1 rna, Rab11fip2 rna, Dnajc10 rna, Src rna, Fbxo28 rna, Fstl4 rna, Mrpl15 rna, Zc3h10 rna, Mob3b rna, Mt4 rna, Bdkrb1 rna, Hmox1 rna, 6030452D12Rik rna, Ubr3 rna, Ikbke rna, Ctnna1 rna, Dcaf7 rna, Kndc1 rna, Camk1g rna, Dcaf5 rna, Hira rna, Ranbp2 rna, Kpnb1 rna, Mink1 rna, BC025446 rna, 1700019G17Rik rna, Ddx17 rna, Taar9 rna, Pgf rna, Mapk8ip2 rna, Rps2 rna, Slc25a4 rna, Chid1 rna, Slc25a1 rna, Pycrl rna, Tmprss3 rna, Gm6460 rna, Draxin rna, Tnxb rna, Fus rna, Rangap1 rna, Stk17b rna, Gtpbp6 rna, Fgfr4 rna, Miox rna, 2310061C15Rik rna, Tnrc6c rna, Nlrc5 rna, Epn1 rna, Dlst rna, Neu1 rna, Asb13 rna, Rere rna, Luc7l2 rna, Srsf1 rna, Ccnc rna, Ebf4 rna, Chd4 rna, Mknk2 rna, Hadh rna, Scarf2 rna, 2310036O22Rik rna, Acsf2 rna, Cxcr4 rna, Ddi2 rna, Mtch2 rna, Zfp692 rna, Ifngr2 rna, March6 rna, Rundc3a rna, Snhg3 rna, Kpna2 rna, Sox15 rna, BC005537 rna, Hdac10 rna, Pcsk7 rna, Npm3 rna, Pfkl rna, Gabarap rna, Serpina10 rna, Ddx51 rna, Sdk2 rna, Csnk1g2 rna, Pi4ka rna, Rnf115 rna, Sumo3 rna, Gnpat rna, Masp2 rna, Tbrg4 rna, Vamp2 rna, Sdf2l1 rna, Alg9 rna, Cth rna, Parvg rna, Tssk5 rna, Sh3rf1 rna, Zranb2 rna, Sec24c rna, Recql5 rna, Psmd6 rna, Parl rna, Rsl24d1 rna, Rnf5 rna, Mdn1 rna, Rab4b rna, Rexo1 rna, Thumpd3 rna, Atp13a2 rna, Pou2af1 rna, Timm23 rna, Chd3 rna, Tmbim6 rna, Ifrd2 rna, Srsf5 rna, Gnas rna, Smg5 rna, Hnrnpab rna, Mal rna, Pex19 rna, Srpr rna, Rnf4 rna, Olfr1163 rna, Traf2 rna, Bap1 rna, Aspa rna, Shisa5 rna, Acaca rna, Ddx50 rna, Olfr684 rna, Rbx1 rna, Coq6 rna, Dtnb rna, Eif4g1 rna, Morc2a rna, Opn5 rna, Anapc2 rna, Lrrc33 rna, Rabggtb rna, Pdia6 rna, Tcf3 rna, Glt8d1 rna, Wdr61 rna, Inhbb rna, Adnp2 rna, Ilf3 rna, Ubp1 rna, Ranbp3 rna, R3hdm1 rna, Mcm7 rna, Xrn2 rna, Hiat1 rna, Mcm4 rna, Pa2g4 rna, P2rx4 rna, Dand5 rna, Slc29a1 rna, Elovl1 rna, Ccna2 rna, Rbm38 rna, Dtymk rna, Appbp2 rna, ORF61 rna, Mef2d rna, Mkrn1 rna, Tkt rna, Ddx49 rna, Dgkz rna, Amy1 rna, Nat10 rna, Ankzf1 rna, Cabin1 rna, Ptp4a2 rna, Lactb2 rna, Pml rna, Imp3 rna, Polr2d rna, Bst2 rna, Emd rna, 2010204K13Rik rna, D4Wsu53e rna, Lrrc71 rna, Rcl1 rna, Arhgap23 rna, Ahcy rna, Bhlhe40 rna, Cyb5r1 rna, Bag3 rna, Ivns1abp rna, Lphn1 rna, Ak2 rna, Spcs3 rna, Tug1 rna, Nedd8 rna, B4galt1 rna, Pitpnm2 rna, 2410001C21Rik rna, Actc1 rna, Rasal1 rna, Rnf123 rna, TDPOZ1 rna, 1300001I01Rik rna, Xrcc6bp1 rna, Rer1 rna, Cyb5b rna, Pcnp rna, Stmn1 rna, Nup62 rna, Gna11 rna, Ncapd2 rna, Dpp7 rna, Vipas39 rna, Arfgap1 rna, Cd72 rna, Mll2 rna, Klhdc2 rna, Mll3 rna, Rmnd1 rna, 2810008D09Rik rna, Wdr77 rna, Slc35c2 rna, Tlk2 rna, Pdcd6 rna, Irf3 rna, Rgl2 rna, Rrnad1 rna, Clk1 rna, BC005624 rna, Zcchc17 rna, Fermt3 rna, Dync1li1 rna, Ing4 rna, Ace rna, Mettl22 rna, Tef rna, Dnaja3 rna, Pafah1b3 rna, Pdcd11 rna, Atp2a1 rna, Sall1 rna, Ctsa rna, Atg4d rna, Rbm6 rna, Slc25a12 rna, Psmb7 rna, Dctn2 rna, Ino80 rna, Chtop rna, Fbxl3 rna, Bmi1 rna, Csnk1d rna, Arl1 rna, Clcn4-2 rna, Tuba3a rna, Oxct1 rna, Trim25 rna, Tbc1d23 rna, Pnp rna, Mbtd1 rna, Trim11 rna, Akt3 rna, Kif1c rna, Prpsap1 rna, Smap2 rna, Larp1 rna, Olfr456 rna, Supt4h1 rna, Spata2 rna, Uhrf1bp1l rna, Sae1 rna). rna immunoprecipitation, B cell, spleen, PMID 23553835